Metabolism of phosphatidylinositol

Organism: Plasmodium falciparum 3D7
Source: Malaria Parasite Metabolic Pathways (MPMP)

Proteins in the map:
- inositol 5-phosphatase, putative (EC 3.1.3.36): PF3D7_0802500
- phosphatidylinositol 3- and 4-kinase (EC 2.7.1.67): PF3D7_0311300 (phosphatidylinositol 3- and 4-kinase, putative)
- phosphatidylinositol 3-kinase (EC 2.7.1.137): PF3D7_0515300
- phosphatidylinositol 4-kinase beta (EC 2.7.1.67): PF3D7_0509800
- phosphatidylinositol-4-phosphate 5-kinase (EC 2.7.1.68): PF3D7_0110600

Category: Biochemistry > Lipid metabolism
